MNXR207265: reaction in the MetaNetX namespace

Reaction: hydrogencarbonate (MNXM1094693) [side 1] + S-Glutathionyl-Ethacrynic-Acid (MNXM1372797) [side 1] + leukotriene E4 (MNXM162503) [side 2] = hydrogencarbonate (MNXM1094693) [side 2] + S-Glutathionyl-Ethacrynic-Acid (MNXM1372797) [side 2] + leukotriene E4 (MNXM162503) [side 1]
Mass and charge balanced. Transport between compartments.
Compounds:
- hydrogencarbonate (MNXM1094693; chebi:17544), CHO3, charge -1, SMILES [H]OC(=O)[O-]
- S-Glutathionyl-Ethacrynic-Acid (MNXM1372797; vmhM:HC02201), C23H25Cl2N3O9S, charge -1, SMILES C=C(CC)C(=O)C1=C(Cl)C(Cl)=C(OCC(=O)SC[C@H](N=C([O-])CCC(N)C([O])=O)C(O)=NCC(=O)O)C=C1
- leukotriene E4 (MNXM162503; chebi:57462), C23H36NO5S, charge -1, SMILES CCCCC/C=C\C/C=C\C=C\C=C\[C@@H](SC[C@H]([NH3+])C(=O)[O-])[C@@H](O)CCCC(=O)[O-]

The same reaction in each source database:
- VMH r2250: Bicarbonate [cytosol] + leukotriene E4(1-) [extracellular] + S-Glutathionyl-Ethacrynic-Acid [cytosol] => Bicarbonate [extracellular] + leukotriene E4(1-) [cytosol] + S-Glutathionyl-Ethacrynic-Acid [extracellular]
